# NrdR NrdR (nrdR, PA4057); also called ybaD; nrdR

Organism: Pseudomonas aeruginosa PAO1
Location: Cytoplasmic
General function: negative regulation of transcription, DNA-templated, negative regulation of oxidoreductase activity
Specific function: zinc ion binding

## Gene Ontology
Function: zinc ion binding
Process: negative regulation of transcription, DNA-templated; negative regulation of oxidoreductase activity